The Artificial DNA Framework Channel (ADFC) Family (TC 1.D.308)
============================================================

Transporter Classification Database family. Class 1: Channels/Pores; subclass 1.D: Non-Ribosomally Synthesized Channels.

The Artificial DNA Framework Channel (ADFC) Family Regulating folding/unfolding of gene promoter G-quadruplexes (G4s) is important for understanding the topological changes in genomic DNAs and the biological effects of such changes on important cellular events. Although many G4-stabilizing ligands have been screened, effective G4-destabilizing ligands are rare, posing a challenge for illustrating how G4 destabilization affects gene function in living cells under stress, a long-standing question in neuroscience. Han et al. 2024 reported a methodology able to destabilize gene promoter G4s in ischemia-stressed neural cells by mitigating the ischemia-induced accumulation of intracellular K+ with an artificial membrane-spanning DNA framework channel (DFC). They also showed that ischemia-triggered K+ influx is positively correlated to anomalous stabilization of promoter G4s and downregulation of Bcl-2, an antiapoptotic gene with neuroprotective effects against ischemic injury. The DFC enables rapid transmembrane transport of excessive K+ mediated by the internal G4 filter, leading to the destabilization of endogenous promoter G4 in Bcl-2 and subsequent turnover of gene expression at both transcription and translation levels under ischemia. Consequently, this work enriches our understanding of the biological roles of endogenous G4s and may offer important clues to study the cellular behaviors in response to stress.